Methenamine mandelate (USP)
KEGG drug D00856
Also called: Hexamine mandelate (JAN); Mandelamine (TN)

[Properties]
- Formula: C8H8O3. C6H12N4
- Exact mass: 292.1535
- Mol weight: 292.33

[Efficacy]
- Antibacterial, Antiseptic

[Classification]
- Anatomical Therapeutic Chemical (ATC) classification > J ANTIINFECTIVES FOR SYSTEMIC USE > J01 ANTIBACTERIALS FOR SYSTEMIC USE > J01X OTHER ANTIBACTERIALS > J01XX Other antibacterials > J01XX05 Methenamine
- Risk category of Japanese OTC drugs > Second-class OTC drugs > Inorganic and organic chemicals > Hexamine
- Antimicrobials > Antibacterials > Bactericidal action > Adamantane

[Comment]
- Adamantane derivative
- ATC code: J01XX05
- Chemical structure group: DG00635
- Product (DG00635): D00393<JP> D00855<US>

[Cross-references]
- CAS: 587-23-5
- PubChem: 7847921
- LigandBox: D00856
- NIKKAJI: J244.676F
